A biochemical reaction

## Equation
Cellotetraose + H2O <=> Cellotriose + D-Glucose

## Compounds
- H2O (C00001, H2O)
- D-Glucose (C00031, C6H12O6)
- Cellotetraose (C02013, C24H42O21)
- Cellotriose (C06219, C18H32O16)

## Substrate-product pairs
- D-Glucose / Cellotetraose (RC00049)
- Cellotetraose / Cellotriose (RC00049)

The reaction described above: 1,4-beta-D-glucan glucohydrolase
KEGG reaction R03801

## Enzymes
- glucan 1,4-beta-glucosidase (EC 3.2.1.74)

## Comment
- Same as: R06106
